The Hedgehog pathway []
Desmoplasia in Pancreatic Cancer. Can We Fight It?. E. E. Merika, et al. Gastroenterol Res Pract. 2012;2012:781765. PMC3485537, F1
